(Gal)2 (Glc)1 (GlcN)2 (GlcNAc)2 (Kdo)2 (Lgro-manHep)2 (Neu5Ac)1 (P)6
KEGG glycan G11863

[Properties]
  Mass: 2829
  Composition: (Gal)2 (Glc)1 (GlcN)2 (GlcNAc)2 (Kdo)2 (Lgro-manHep)2 (Neu5Ac)1 (P)6
